Pathway: N-acetylmuramate degradation
Organism: Bacillus cereus (strain ATCC 14579 / DSM 31 / CCUG 7414 / JCM 2152 / NBRC 15305 / NCIMB 9373 / NCTC 2599 / NRRL B-3711)

Class: Amino-sugar metabolism

Member: N-acetylmuramic acid 6-phosphate etherase, gene murQ (BC_0841), UniProt Q81HH1, EC 4.2.1.126
  N-acetyl-D-muramate 6-phosphate + H2O = N-acetyl-D-glucosamine 6-phosphate + (R)-lactate [RHEA:26410]
  Evidence for the pathway: by sequence model
